Relations of Homo sapiens ASNSP3 in Comparative Toxicogenomics Database, through Pathway Commons

ASNSP3 is affected by bisphenol F [PMID 33476716].